Protein: EXO5 (exonuclease 5)
Species: Homo sapiens
Database: PhosphoSitePlus regulatory sites
Protein type: EC 3.1.11.-
UniProt: Q9H790

Modified sites with a known effect (2):
- T88 phosphorylation: LYVTDLAtQNWCELQ | domain Exo5 | function: molecular association, regulation; enzymatic activity, inhibited | process: DNA repair, induced | protein binding: BLM (induced) | other binding: DNA (disrupted) | PMID 34197737
- Y221 phosphorylation: DCFQVSLyKYIFDAM | function: molecular association, regulation; enzymatic activity, induced | process: DNA repair, induced | other binding: DNA (induced) | PMID 34197737
